MNXR198993: ATP:fatty acid 1-phosphotransferase

Reaction: an acyl phosphate + ADP = ATP + Fatty acid
Not balanced or not checked.
EC numbers: 2.7.2.18 (fatty acid kinase)

The same reaction in each source database:
- KEGG R12793 (ATP:fatty acid 1-phosphotransferase): ATP + Fatty acid <=> ADP + Acyl phosphate
